MNXR96690: 5alpha-cholesta-7,24-dien-3beta-ol D24-reductase

Reaction: H(+) (MNXM1) + 5alpha-cholesta-7,24-dien-3beta-ol (MNXM730468) + NADPH (MNXM738702) = NADP(+) (MNXM5) + lathosterol (MNXM810)
Mass and charge balanced.
Compounds:
- H(+) (MNXM1; mnx:PROTON), H, charge 1, SMILES [H+]
- 5alpha-cholesta-7,24-dien-3beta-ol (MNXM730468; chebi:16290), C27H44O, charge 0, SMILES CC(C)=CCC[C@@H](C)[C@H]1CC[C@H]2C3=CC[C@H]4C[C@@H](O)CC[C@]4(C)[C@H]3CC[C@]12C
- NADPH (MNXM738702; chebi:57783), C21H26N7O17P3, charge -4, SMILES NC(=O)C1=CN([C@@H]2O[C@H](COP(=O)([O-])OP(=O)([O-])OC[C@H]3O[C@@H](N4C=NC5=C4N=CN=C5N)[C@H](OP(=O)([O-])[O-])[C@@H]3O)[C@@H](O)[C@H]2O)C=CC1
- NADP(+) (MNXM5; chebi:58349), C21H25N7O17P3, charge -3, SMILES NC(=O)C1=CC=C[N+]([C@@H]2O[C@H](COP(=O)([O-])OP(=O)([O-])OC[C@H]3O[C@@H](N4C=NC5=C4N=CN=C5N)[C@H](OP(=O)([O-])[O-])[C@@H]3O)[C@@H](O)[C@H]2O)=C1
- lathosterol (MNXM810; chebi:17168), C27H46O, charge 0, SMILES CC(C)CCC[C@@H](C)[C@H]1CC[C@H]2C3=CC[C@H]4C[C@@H](O)CC[C@]4(C)[C@H]3CC[C@]12C
EC numbers: 1.3.1.72 (Delta(24)-sterol reductase)

The same reaction in each source database:
- BiGG CHLSTR (5alpha-cholesta-7,24-dien-3beta-ol D24-reductase): Nicotinamide adenine dinucleotide phosphate + 5alpha-Cholest-7-en-3beta-ol = H+ + Nicotinamide adenine dinucleotide phosphate - reduced + 5alpha-Cholesta-7,24-dien-3beta-ol
- BiGG r0783 (Lanosterol D24-reductase Biosynthesis of steroids): H+ + Nicotinamide adenine dinucleotide phosphate - reduced + 5alpha-Cholesta-7,24-dien-3beta-ol = Nicotinamide adenine dinucleotide phosphate + 5alpha-Cholest-7-en-3beta-ol
- KEGG R05703 (lanosterol D24-reductase): Lathosterol + NADP+ <=> 5alpha-Cholesta-7,24-dien-3beta-ol + NADPH + H+
- MetaCyc RXN66-321: lathosterol + NADP+ <= 5alpha-cholesta-7,24-dien-3beta-ol + NADPH + H+
- Rhea 13685: lathosterol + NADP(+) = 5alpha-cholesta-7,24-dien-3beta-ol + NADPH + H(+)
- ModelSEED rxn03973 (lanosterol D24-reductase; R05703; delta24-sterol reductase; lanosterol delta24-reductase; sterol:NADP+ delta24-oxidoreductase): NADP + Lathosterol = NADPH + H+ + 5alpha-Cholesta-7,24-dien-3beta-ol
- VMH r0783: Nicotinamide adenine dinucleotide phosphate + 5alpha-cholest-7-en-3beta-ol => h + Nicotinamide adenine dinucleotide phosphate - reduced + 5alpha-cholesta-7,24-dien-3beta-ol
